# MST1
Organism: Homo sapiens
Identifier: P26927
Protein name: Hepatocyte growth factor-like protein

Regulation collected from pathway and interaction resources:
- MAPK8 (Mitogen-activated protein kinase 8) acts on MST1 [ACSN; PMID 11274345, 16393692, 19436832, 20028971, 20506250]
- MST1R (Macrophage-stimulating protein receptor) acts on MST1 [DIP, HINT, HPMR, HPRD, IntAct, Lit-BM-17, PhosphoPoint, Wang; PMID 9374547, 22087277, 25193665, 8062829, 9045873]
- MST1 (Hepatocyte growth factor-like protein) acts on MST1 [HINT, HPRD, Kinexus; PMID 16279944, 8702870, 11805089, 12223493]
- RASSF1 (Ras association domain-containing protein 1) activates MST1 [KEGG, SPIKE; PMID 14729613, 21199877]
- AKT1 (RAC-alpha serine/threonine-protein kinase) activates MST1 [Kinexus, Wang; PMID 17726016]
- HNF4A (Hepatocyte nuclear factor 4-alpha) acts on MST1 [SPIKE; PMID 8621550]
- KLKB1 (Plasma kallikrein) activates MST1 [HPRD, SIGNOR; PMID 10068459]
- RASSF5 (Ras association domain-containing protein 5) activates MST1 [KEGG, SPIKE; PMID 15109305]
- SAV1 (Protein salvador homolog 1) activates MST1 [SPIKE, Wang; PMID 16930133]
- Signalling regulators without a cited paper, each activates MST1: RASSF3 [KEGG]
- HNF4A (Hepatocyte nuclear factor 4-alpha) induces transcription of MST1 [ENCODE-proximal, ExTRI, NTNU.Curated, PAZAR, DoRothEA confidence D; PMID 8621550, 9668124, 9886825]
- MYC (Myc proto-oncogene protein) represses transcription of MST1 [DoRothEA-A, ENCODE-distal, HTRI, HTRIdb, RegNetwork, TRED, TRRUST, DoRothEA confidence A; PMID 12695333, 24499724]
- CREBBP (Histone lysine acetyltransferase CREBBP) induces transcription of MST1 [NTNU.Curated; PMID 9886825]
- EZH2 (Histone-lysine N-methyltransferase EZH2) represses transcription of MST1 [TRRUST; PMID 24499724]
- TP53 (Cellular tumor antigen p53) induces transcription of MST1 [ExTRI, NTNU.Curated; PMID 16170349]
- hsa-miR-1184 targets the mRNA of MST1 [miRTarBase; PMID 32681581]
- Small molecules without a cited paper, each acts on MST1: 444795 [CancerDrugsDB]
- Cleavage at Arg483 by KLKB1 [SIGNOR; PMID 10068459]

Intercellular roles and location: extracellular, ligand, secreted
SignaLink pathways: Receptor tyrosine kinase